TNFRSF13C (Homo sapiens): relations recorded in Comparative Toxicogenomics Database

TNFRSF13C is affected by Arsenic [PMID 24675094]; aristolochic acid A [PMID 33212167]; gold molecular entity [PMID 34973136]; sodium arsenite [PMID 34032870].